# paaXY

Organism: Escherichia coli K-12 MG1655
Source: RegulonDB 14.5
Location: 1463539-1465061, forward strand
Promoter sequences: the transcription start is the capital letter

Genes in order:
1. paaX (b1399): DNA-binding transcriptional repressor PaaX
2. paaY (b1400): 2-hydroxycyclohepta-1,4,6-triene-1-carboxyl-CoA thioesterase

Transcription units:
- paaX, paaY, from promoter paaXp (sigma70), start -30 from paaX, sequence ggccctggtggggtaaagcgccagggccagaagtcgatacgacctgtgctatgattcataAatcacaacaataacaacaga; repressed by PaaX. Strong evidence, PMID 24983528, 9748275, 20718955.
